Regulon: SFP1 regulon
Species: Candida albicans SC5314
Database: YEASTRACT+
Systematic name: C3_04860W_A
Product: zinc-coordinating transcription factor
Targets: 327 genes: 8 with DNA binding evidence, 321 with expression evidence, 2 with both
Sign: positive means that the factor raises the gene's expression

ChIP (direct evidence; PMID 30921326). Strain SN148. Condition: Control, YPD, 30.C. Genes bound (8):
NOG1, NOP1, RPL11, RPL14, RPL18, RPL21A, RPL3, RPS1

RT-PCR - wt vs TF mutant (indirect evidence; PMID 26087243). Strain SC5314. Condition: SC medium (37oC) + 5% CO2. Genes negatively regulated (3):
ALS1, ALS3, HWP1

RT-PCR - wt vs TF mutant (indirect evidence; PMID 26087243). Strain SC5314. Condition: Control. Genes positively regulated (3):
C1_00160C_A, NOP1, RPL11

RT-PCR - wt vs TF mutant (indirect evidence; PMID 28574606). Strain SC5314. Condition: Oxidative stress (0.4 mM H2O2, 10 min) during GYNB medium (glucose) growth. Genes positively regulated (1):
CAT1

RT-PCR - wt vs TF mutant (indirect evidence; PMID 28574606). Strain BWP17. Condition: Oxidative stress (0.4 mM H2O2 for 10 min in minimal medium). Genes positively regulated (1):
CAT1

RT-PCR - wt vs TF mutant (indirect evidence; PMID 28574606). Strain SC5314. Condition: Nitrosative stress (5 mM NaNO2, 10 min) during GYNB medium (glucose) growth. Genes positively regulated (1):
CTA4

RT-PCR - wt vs TF mutant (indirect evidence; PMID 28574606). Strain BWP17. Condition: Nitrosative stress (5 mM NaNO2 for 10 min in minimal medium). Genes positively regulated (1):
CTA4

RT-PCR - wt vs TF mutant (indirect evidence; PMID 28574606). Strain SC5314. Condition: Cationic stress (1 M NaCl, 10 min) during GYNB (glucose) growth. Genes positively regulated (4):
HOG1, NIK1, SSK2, YPD1

RT-PCR - wt vs TF mutant (indirect evidence; PMID 28574606). Strain BWP17. Condition: Cationic stress (1 M NaCl for 10 min in minimal medium). Genes positively regulated (4):
HOG1, NIK1, SSK2, YPD1

RT-PCR - wt vs TF overexpression (indirect evidence; PMID 30921326). Strain SN148. Condition: Control, YPD, 30.C. Genes positively regulated (5):
CR_00490W_A, CR_07080W_A, EIF4E, RPS12, RPS28B

RT-PCR - wt vs TF mutant (indirect evidence; PMID 31091716). Strain SC5314. Condition: SC growth at 30.C (control). Genes negatively regulated (5):
CAP1, GCS1, GPX2, GTT11, SSK1

RT-PCR - wt vs TF mutant (indirect evidence; PMID 31091716). Strain SC5314. Condition: SC growth at 30.C (control). Genes positively regulated (1):
CAT1

Microarray WT vs TF mutant (indirect evidence; PMID 31091716). Strain SC5314. Condition: SC growth at 30.C (control). Genes negatively regulated (7):
GPX2, GTT11, GTT12, GTT13, PRX1, SRR1, SSK1

RT-PCR - wt vs TF mutant (indirect evidence; PMID 31091716). Strain SC5314. Condition: Oxidative stress (170 microM menadione for 2h). Genes negatively regulated (3):
SOD1, SOD4, SOD5

RT-PCR – WT vs TF mutant (indirect evidence; PMID 34638975). Strain SC5314. Condition: SC medium, cells treated with 5microg/ml tunicamycin for 30 min. Genes positively regulated (3):
YSY6, C4_02460W_A, C5_00040C_A

RT-PCR – WT vs TF mutant (indirect evidence; PMID 34638975). Strain SC5314. Condition: SC medium, cells treated with 8microg/ml LL-37 for 30 min. Genes positively regulated (4):
YSY6, C4_02460W_A, C5_00040C_A, PMT4

RT-PCR - wt vs TF mutant (indirect evidence; PMID 34638975). Strain SC5314. Condition: SC medium, cells treated with 5microg/ml tunicamycin for 30 min. Genes positively regulated (3):
YSY6, C4_02460W_A, C5_00040C_A

RT-PCR - wt vs TF mutant (indirect evidence; PMID 34638975). Strain SC5314. Condition: SC medium, cells treated with 8microg/ml LL-37 for 30 min. Genes positively regulated (4):
YSY6, C4_02460W_A, C5_00040C_A, PMT4

RT-PCR – WT vs TF mutant (indirect evidence; PMID 34638975). Strain SC5314. Condition: SC medium, cells treated with 8microg/ml LL-37 for 30 min. Genes negatively regulated (3):
CAT1, GPX2, SOD1

RT-PCR - wt vs TF mutant (indirect evidence; PMID 34638975). Strain SC5314. Condition: SC medium, cells treated with 8microg/ml LL-37 for 30 min. Genes negatively regulated (3):
CAT1, GPX2, SOD1

Western blot - wt vs TF mutant (indirect evidence; PMID 34638975). Strain SC5314. Condition: SC medium. Genes negatively regulated (1):
MKC1

Microarray analysis - WT vs TF Deletion (indirect evidence; PMID 31091716). Strain SC5314. Condition: Grown in YPD medium at 30 °C overnight, subcultured in SC medium, and grown to the exponential phase (OD600 = 1). Transcription factor gene deletion. Genes negatively regulated (229):
AAF1, ABP2, ADA2, ADE8, ADR1, AGP2, ALG11, ALK8, ALP1, ALR1, ALS2, ALS4, ARG11, ASG7, ASH1, ATS1, AUT7, BDF1, BEM2, BIO32, BLM3, BMS1, BRG1, BUL1, CAN1,
CAP1, CAS4, CCC2, CCH1, CDC46, CEK1, CFL1, CHA1, CHO1, CHR1, CHS7, CIP1, CIS2, CPH2, CPP1, CSC25, CSH1, CTA8, CUP9, CWH8, CYS3, DAL1, DAL4, DAL7, DBP8,
DIM1, DIP2, DNA2, DOT6, DPB2, DYN1, EBP1, ECM1, ECM15, ECM17, ECM4, ENA21, EXG2, FAA2, FAB1, FAD3, FAL1, FAR1, FAV2, FAV3, FCR3, FET99, FGR37, FLC2, FMP45,
FTR1, FTR2, FUR4, GAC2, GAP2, GAP4, GCS1, GCV2, GIN4, GLG2, GNP1, GNP3, GRE2, GZF3, HAP41, HAP43, HCA4, HEX1, HGT14, HGT16, HGT18, HMO1, HMX1, HOL2, HOL4,
IFA4, IFD6, IFE1, IFF6, IFG3, IPK1, ISA1, IST2, ISU1, JIP5, KAR9, KIN3, KIP4, KIS2, KRE1, KRR1, LSP1, MDM34, MEP2, MET1, MET13, MET3, MNN23, MPS1, MRF1,
MSB1, MSN4, MSS4, MTLA1, MUB1, MUP1, MXR1, NAD4, NCR1, OPT1, OPT7, OPT8, OYE32, PGA13, PGA32, PGA41, PGA54, PGA56, PGA57, PGA7, PHM5, PHO112, PHO113, PHO81, PHO84,
PLB2, PLB5, PMA1, POP4, PRN4, PRP5, PRP8, PSA2, PTH2, PTK2, PTP3, PUT1, RAC1, RAD59, RAS1, RBE1, RBR3, REV3, RFG1, RGS2, RIM101, RIT1, RIX7, RLM1, ROM2,
RPF1, RRP8, RTA3, SAP5, SAP6, SCW11, SEO1, SGD1, SGS1, SIM1, SIR2, KER1, SLN1, SLU7, SMC3, SMF12, SNG3, SNQ2, SNT1, SNZ1, SOD3, SOK1, SOU1, SPB4, SST2,
SSU81, STP4, SUL2, SUV3, TBP1, TCC1, TEC1, TEF4, TERT, TOP1, TPK1, TYE7, UBR1, UGA2, UGA4, UGT51C1, VAC7, VPS8, WSC1, XUT1, YCF1, YEA4, YHB5, YIM1, YMC2,
YOR1, YVC1, YVH1, YWP1

Microarray analysis - WT vs TF Deletion (indirect evidence; PMID 31091716). Strain SC5314. Condition: Grown in YPD medium at 30 °C overnight, subcultured in SC medium, and grown to the exponential phase (OD600 = 1). Transcription factor gene deletion. Genes positively regulated (60):
AAT1, ACS1, ADK1, APA2, ARF3, ARG3, ARH2, AYR2, BIG1, BIO2, BTS1, CAF16, COQ4, COX15, CYB2, CYB5, DAP1, DES1, ERG1, ERG11, ERG26, FCY24, FGR23, GAT1, GFA1,
GNA1, GPD1, GPD2, GPM2, GPT1, HEM14, BIO5, HRT2, IFK2, ISN1, LAP3, LEU1, LEU42, LIG4, MDH1, NDE1, OPI3, PCK1, PCL7, PDX3, PGA45, PHO15, POT1, RAD52, RTA4,
SCS7, SMF3, SOL3, STE18, THR1, TPS2, TSA1B, XYL2, YFH1, ZRT2
